Organism: Thermosipho africanus TCF52B
Source: RegPrecise 3
Regulator type: RNA regulatory element
Size: 3 genes in 1 operons
Method: comparative genomics reconstruction; positions are relative to the first gene's start codon

Regulated operons:
Operon infC-rpmI-rplT
  Element: TATAGTAAAGAGGAA... at -233 (score 46.4)
  infC (THA_1200): Translation initiation factor 3
  rpmI (THA_1199): LSU ribosomal protein L35p
  rplT (THA_1198): LSU ribosomal protein L20p

Regulon: L20_leader regulon
Biological process: Ribosome biogenesis
Regulator family: RF00558
Regulog: L20_leader - Thermotogales
